EC 1.14.14.99: (S)-limonene 3-monooxygenase (BRENDA)
Synonyms: (-)-limonene 3-hydroxylase, (-)-limonene 3-monooxygenase, (-)-limonene,NADPH:oxygen oxidoreductase (3-hydroxylating), (-)-limonene-3-hydroxylase, EC 1.14.13.47, L3oh, limonene-3-hydroxylase, More, oxygenase, (-)-limonene 3-mono-, PM17
KEGG pathways: Biosynthesis of secondary metabolites; Monoterpenoid biosynthesis
MetaCyc pathways: menthol biosynthesis

Protein in Mentha x piperita: peppermint [Karp 1990, Croteau 1991, Gershenzon 1992, Lupien 1999, Haudenschild 2000]; studied in [Wust 2001, Dolzhenko 2010]; L.cv. Black Mitcham [Mahmoud 2004]; CYP71D13 (Q9XHE7) [Wriessnegger 2016]
Reaction and mechanism in Mentha x piperita: (S)-limonene + [reduced NADPH-hemoprotein reductase] + O2 = (-)-trans-isopiperitenol + [oxidized NADPH-hemoprotein reductase] + H2O (mixed-function oxygenase, ring-hydroxylation) [Karp 1990]
Natural substrates and products in Mentha x piperita: (-)-limonene + [reduced NADPH-hemoprotein reductase] + O2 -> (-)-trans-isopiperitenol + [oxidized NADPH-hemoprotein reductase] + H2O (one of the key reactions of oxygenated monoterpenes, biosynthesis of (-)-menthone) [Karp 1990]; (-)-(S)-limonene + [reduced NADPH-hemoprotein reductase] + O2 -> (+)-trans-isopiperitenol + [oxidized NADPH-hemoprotein reductase] + H2O (the enzyme is involved in biosynthesis of peppermint essential oil monoterpenes) [Mahmoud 2004]; (S)-limonene + [reduced NADPH-hemoprotein reductase] + O2 -> (-)-trans-isopiperitenol + [oxidized NADPH-hemoprotein reductase] + H2O [Dolzhenko 2010]
Substrates and products in Mentha x piperita: (+)-limonene + [reduced NADPH-hemoprotein reductase] + O2 -> (+)-trans-isopiperitenol + [oxidized NADPH-hemoprotein reductase] + H2O (hydroxylation at 50%) [Karp 1990]; (+)-p-menth-1-ene + [reduced NADPH-hemoprotein reductase] + O2 -> (+)-trans-piperitol + [oxidized NADPH-hemoprotein reductase] + H2O (i.e. (+)-8,9-dihydro-limonene, hydroxylation at 37% the rate of (-)-limonene hydroxylation) [Karp 1990]; (-)-(4S)-limonene + [reduced NADPH-hemoprotein reductase] + O2 -> (-)-trans-(3S,4R)-isopiperitenol + [oxidized NADPH-hemoprotein reductase] + H2O (highly specific, regiospecific and stereospecific reaction) [Karp 1990, Haudenschild 2000, Wust 2001]; (-)-p-menth-1-ene + [reduced NADPH-hemoprotein reductase] + O2 -> (-)-trans-piperitol + [oxidized NADPH-hemoprotein reductase] + H2O (i.e. (-)-8,9-dihydrolimonene, hydroxylation at 37% the rate of (-)-limonene hydroxylation) [Karp 1990]; no substrates: isolimonenes, terpinolene, alpha- or beta-phellandrene, alpha- or beta-terpinene, bicyclic monoterpenes: pinene, sabinene, alpha-thujene, p-cymene, cis- or trans-p-menthane, highly specific, absolute requirement for a reduced pyridine nucleotide and molecular oxygen [Karp 1990]; (+)-limonene + [reduced NADPH-hemoprotein reductase] + O2 -> (+)-trans-isopiperitenol + [oxidized NADPH-hemoprotein reductase] + H2O [Croteau 1991, Wust 2001]; (+)-p-menth-1-ene + [reduced NADPH-hemoprotein reductase] + O2 -> (+)-trans-piperitol + [oxidized NADPH-hemoprotein reductase] + H2O [Croteau 1991]; (-)-(4S)-limonene + [reduced NADPH-hemoprotein reductase] + O2 -> (-)-trans-(3S,4R)-isopiperitenol + [oxidized NADPH-hemoprotein reductase] + H2O [Croteau 1991, Gershenzon 1992]; (-)-p-menth-1-ene + [reduced NADPH-hemoprotein reductase] + O2 -> (-)-trans-piperitol + [oxidized NADPH-hemoprotein reductase] + H2O [Croteau 1991]; (-)-(S)-limonene + [reduced NADPH-hemoprotein reductase] + O2 -> (+)-trans-isopiperitenol + [oxidized NADPH-hemoprotein reductase] + H2O [Mahmoud 2004]; (S)-limonene + [reduced NADPH-hemoprotein reductase] + O2 -> (-)-trans-isopiperitenol + [oxidized NADPH-hemoprotein reductase] + H2O [Wriessnegger 2016]
Cofactors in Mentha x piperita: cytochrome P450 (heme-thiolate protein, 0.2-0.9 nmol per mg protein) [Karp 1990]; cytochrome P450 [Croteau 1991, Gershenzon 1992]; cytochrome P-450 (a heme-thiolate protein (P-450)) [Wriessnegger 2016]; NADPH-hemoprotein reductase (A flavoprotein containing both FMN and FAD. This enzyme catalyses the transfer of electrons from NADPH, an obligatory two-electron donor, to microsomal P-450 monooxygenases, EC 1.14.14._) [Wriessnegger 2016]
Activators (+) in Mentha x piperita: FAD (plus FMN, 0.005 mM each, activation) [Karp 1990]; FMN (plus FAD, 0.005 mM each, activation) [Karp 1990]; the enzyme shows significantly enhanced activity upon RAD52 over-expression and cultivation optimization. (-)-Limonene hydroxylation is 2fold increased by RAD52 overexpression in strains PpPM17/AtCPR, expressing limonene-3-hydroxylase (PM17 isoform) and Arabidopsis thaliana cytochrome P450 reductase (CPR), while cultivation at pH 8 yields in about 55% increased isopiperitenol formation. The two effects are largely additive leading to an about 2.5fold enhanced isopiperitenol production in PpPM17/CPR-RAD52 over the starting strain/condition [Wriessnegger 2016]
Inhibitors (-) in Mentha x piperita: 5,11-Dimethyl-6H-pyrido[4,3-b]carbazole [Karp 1990]; clotrimazole (i.e. 1-[chloro-alpha,alpha-diphenyl]imidazole, mixed-type, strong) [Karp 1990]; CO (CO:O2 ratio of 9:1, photoreversible) [Karp 1990]; cytochrome c (strong) [Karp 1990]; Metyrapone (i.e. 2-methyl-1,2-di-3-pyridyl-1-propanone, inhibition) [Karp 1990]; miconazole (i.e. 1-[2,4-dichloro-beta-([2,4-di-chlorobenzyl]oxy)phenethyl]-imidazole, mixed-type, weak) [Karp 1990]; no inhibition: ancymidol, imidazole, up to 5 mM [Karp 1990]; NADP+ (2 mM) [Karp 1990]; SKF 525A (i.e. 2-diethylaminoethyl-2,2-diphenylvalerate, moderate) [Karp 1990]
KM in Mentha x piperita: 0.018 mM for (-)-limonene [Karp 1990]
Specific activity in Mentha x piperita: 0.000685 µmol/min/mg [Karp 1990]; 0.0003333 µmol/min/mg [Gershenzon 1992]
Expression in Mentha x piperita: down-regulated (slight suppressing effect of UV-B light irradiation on the enzyme expression, chemical oil composition of peppermint plants growing in growth chamber and in field after irradiation with UV-B, overview) [Dolzhenko 2010]
Localisation in Mentha x piperita: microsome [Karp 1990, Croteau 1991]; endoplasmic reticulum [Gershenzon 1992]
Source tissue in Mentha x piperita: leaf epidermis (of both surfaces) [Karp 1990]; leaf epidermis [Croteau 1991]; leaf epidermis (oil gland secretory cells) [Gershenzon 1992]; enzyme expression with or without growth under UV-B light [Dolzhenko 2010]
pH optimum in Mentha x piperita: 7.4 [Karp 1990, Gershenzon 1992]
pH range in Mentha x piperita: 6.9-7.9 (about half-maximal activity at pH 6.9 and 7.9) [Karp 1990]
Temperature optimum in Mentha x piperita: 32 °C [Karp 1990]
Stability in Mentha x piperita: DTT stabilizes during purification [Gershenzon 1992]; EDTA stabilizes during purification [Gershenzon 1992]; glycerol stabilizes during purification [Gershenzon 1992]
Cloning in Mentha x piperita: expression in Escherichia coli and Saccharomyces cerevisiae [Haudenschild 2000]; overexpression in Pichia pastoris. The enzyme shows significantly enhanced activity upon RAD52 over-expression and cultivation optimization. (-)-Limonene hydroxylation is 2fold increased by RAD52 overexpression in strains PpPM17/AtCPR, expressing limonene-3-hydroxylase (PM17 isoform) and Arabidopsis thaliana cytochrome P450 reductase (CPR), while cultivation at pH 8 yields in about 55% increased isopiperitenol formation. The two effects are largely additive leading to an about 2.5fold enhanced isopiperitenol production in PpPM17/CPR-RAD52 over the starting strain/condition [Wriessnegger 2016]
Purification in Mentha x piperita: sonication of secretory cells leads to most active crude extracts [Gershenzon 1992]; recombinant protein from Escherichia coli [Haudenschild 2000]
Application in Mentha x piperita: agriculture (cosuppression of limonene-3-hydroxylase in peppermint promotes accumulation of limonene in the essential oil. Pathway engineering can be employed to significantly alter essential oil composition without adverse metabolic consequences) [Mahmoud 2004]
Names used in Mentha x piperita: limonene-3-hydroxylase [Mahmoud 2004]; (-)-limonene-3-hydroxylase [Dolzhenko 2010, Wriessnegger 2016]; L3oh [Dolzhenko 2010]; PM17 [Wriessnegger 2016]

Protein in Mentha x gracilis: scotch spearmint, radiation-induced mutant 643-10-74 [Croteau 1991]; var. cardiaca. Mutant 643 bears a mutation in a regulatory gene that silences the wild-type limonene-6-hydroxylase and promotes the sole expression of a previously quiescent limonene-3-hydroxylase [Bertea 2003]
Substrates and products in Mentha x gracilis: (+)-limonene + [reduced NADPH-hemoprotein reductase] + O2 -> (+)-trans-isopiperitenol + [oxidized NADPH-hemoprotein reductase] + H2O (53% the rate of (-)-limonene hydroxylation) [Croteau 1991]; (+)-p-menth-1-ene + [reduced NADPH-hemoprotein reductase] + O2 -> (+)-trans-piperitol + [oxidized NADPH-hemoprotein reductase] + H2O [Croteau 1991]; (-)-(4S)-limonene + [reduced NADPH-hemoprotein reductase] + O2 -> (-)-trans-(3S,4R)-isopiperitenol + [oxidized NADPH-hemoprotein reductase] + H2O [Croteau 1991]; (-)-p-menth-1-ene + [reduced NADPH-hemoprotein reductase] + O2 -> (-)-trans-piperitol + [oxidized NADPH-hemoprotein reductase] + H2O [Croteau 1991]
Cofactors in Mentha x gracilis: cytochrome P450 [Croteau 1991]
Localisation in Mentha x gracilis: microsome [Croteau 1991]
Source tissue in Mentha x gracilis: leaf epidermis [Croteau 1991]
Cloning in Mentha x gracilis: expression in Escherichia coli [Bertea 2003]

Protein in Perilla frutescens: studied in [Mau 2010]
Natural substrates and products in Perilla frutescens: (S)-limonene + [reduced NADPH-hemoprotein reductase] + O2 -> (-)-trans-isopiperitenol + [oxidized NADPH-hemoprotein reductase] + H2O [Mau 2010]
Substrates and products in Perilla frutescens: the kinetically competent recombinant protein produces a mixture of C3-, C6- and C7-hydroxylated limonene derivatives, i.e. (-)-perillyl alcohol, (-)-trans-isopiperitenol, and (-)-trans-carveol, with a distribution of 33%, 14% and 53%, respectively, thus it performs the reaction of EC 1.14.13.47 and 1.14.13.48, overview [Mau 2010]
Variants in Perilla frutescens: construction of a chimeric mutant enzyme by fusion of the N-terminal membrane insertion domain of the limonene-3-hydroxylase into limonene 7-hydroxylase. The kinetically competent recombinant protein produces a mixture of C3-, C6- and C7-hydroxylated limonene derivatives with a distribution of 33%, 14% and 53%, respectively [Mau 2010]
pH optimum in Perilla frutescens: 7.6 (recombinant chimeric mutant enzyme) [Mau 2010]
pH range in Perilla frutescens: 6.75-8.5 (half-maximal activity at pH 6.75 and 8.5, recombinant chimeric mutant enzyme) [Mau 2010]
Cloning in Perilla frutescens: expression of the chimeric protein in Escherichia coli [Mau 2010]
Names used in Perilla frutescens: (-)-limonene-3-hydroxylase [Mau 2010]; the enzyme is a cytochrome P450 limonene hydroxylase [Mau 2010]

Protein in Mentha spicata: spearmint [Schalk 2000]
Substrates and products in Mentha spicata: (-)-(4S)-limonene + [reduced NADPH-hemoprotein reductase] + O2 -> (-)-trans-(3S,4R)-isopiperitenol + [oxidized NADPH-hemoprotein reductase] + H2O (limonene 6-hydroxylase mutant F363I) [Schalk 2000]

References:
[Karp 1990] Karp, F.; Mihaliak, C.A.; Harris, J.L.; Croteau, R. Monoterpene biosynthesis: specificity of the hydroxylations of (-)-limonene by enzyme preparations from peppermint (Mentha piperita), spearmint (Mentha spicata), and perilla (Perilla frutescens) leaves (1990), Arch. Biochem. Biophys., 276, 219-226.
[Croteau 1991] Croteau, R.; Karp, F.; Wagschal, K.C.; Satterwhite, M.; Hyatt, D.C.; Skotland, C.B. Biochemical characterization of a spearmint mutant that resembles peppermint in monoterpene content (1991), Plant Physiol., 96, 744-752.
[Gershenzon 1992] Gershenzon, J.; McCaskill, D.; Rajaonarivony, J.I.; Mihaliak, C.; Karp, F.; Croteau, R. Isolation of secretory cells from plant glandular trichomes and their use in biosynthetic studies of monoterpenes and other gland products (1992), Anal. Biochem., 200, 130-138.
[Schalk 2000] Schalk, M.; Croteau, R. A single amino acid substitution (F363I) converts the regiochemistry of the spearmint (-)-limonene hydroxylase from a C6- to a C3-hydroxylase (2000), Proc. Natl. Acad. Sci. USA, 97, 11948-11953.
[Lupien 1999] Lupien, S.; Karp, F.; Wildung, M.; Croteau, R. Regiospecific cytochrome P450 limonene hydroxylases from mint (Mentha) species: cDNA isolation, characterization, and functional expression of (-)-4S-limonene-3-hydroxylase and (-)-4S-limonene-6-hydroxylase (1999), Arch. Biochem. Biophys., 368, 181-192.
[Haudenschild 2000] Haudenschild, C.; Schalk, M.; Karp, F.; Croteau, R. Functional expression of regiospecific cytochrome P450 limonene hydroxylases from mint (Mentha spp.) in Escherichia coli and Saccharomyces cerevisiae (2000), Arch. Biochem. Biophys., 379, 127-136.
[Wust 2001] Wust, M.; Little, D.B.; Schalk, M.; Croteau, R. Hydroxylation of limonene enantiomers and analogs by recombinant (-)-limonene 3- and 6-hydroxylases from Mint (Mentha) species: Evidence for catalysis within sterically constrained active sites (2001), Arch. Biochem. Biophys., 387, 125-136.
[Bertea 2003] Bertea, C.; Schalk, M.; Mau, C.J.; Karp, F.; Wildung, M.R.; Croteau, R. Molecular evaluation of a spearmint mutant altered in the expression of limonene hydroxylases that direct essential oil monoterpene biosynthesis (2003), Phytochemistry, 64, 1203-1211.
[Mahmoud 2004] Mahmoud, S.S.; Williams, M.; Croteau, R. Cosuppression of limonene-3-hydroxylase in peppermint promotes accumulation of limonene in the essential oil (2004), Phytochemistry, 65, 547-554.
[Dolzhenko 2010] Dolzhenko, Y.; Bertea, C.M.; Occhipinti, A.; Bossi, S.; Maffei, M.E. UV-B modulates the interplay between terpenoids and flavonoids in peppermint (Mentha x piperita L.) (2010), J. Photochem. Photobiol. B Biol., 100, 67-75.
[Mau 2010] Mau, C.J.; Karp, F.; Ito, M.; Honda, G.; Croteau, R.B. A candidate cDNA clone for (-)-limonene-7-hydroxylase from Perilla frutescens (2010), Phytochemistry, 71, 373-379.
[Wriessnegger 2016] Wriessnegger, T.; Moser, S.; Emmerstorfer-Augustin, A.; Leitner, E.; Mueller, M.; Kaluzna, I.; Schuermann, M.; Mink, D.; Pichler, H. Enhancing cytochrome P450-mediated conversions in P. pastoris through RAD52 over-expression and optimizing the cultivation conditions (2016), Fungal Genet. Biol., 89, 114-125 .